VAMP3: pathway-derived functional interactions
Reactome functional interaction network. Organism: Homo sapiens.

- VAMP3 is acted on by [activation] ARF6.
- VAMP3 is functionally linked, without direction, to [same complex, shared input] AAK1, ACTR2, ACTR3, AMPH, AP2A1, AP2A2, AP2B1, AP2M1, AP2S1, ARPC1A, ARPC2, ARPC3, ARPC4, ARPC5, BIN1, CLTA, CLTB, CLTC, CLTCL1, CTTN, DNAJC6, DNM2, EPS15, FCHO1, FCHO2, FNBP1, FNBP1L, GAK, GAPVD1, GCC2, HIP1, HIP1R, HSPA8, ITSN1, NAPA, NECAP1, NSF, OCRL, PACSIN2, PICALM, PIK3C2A, RAB5A, REPS1, RHOBTB3, SGIP1, SH3GL2, SNAP23, SNX9, STX10, STX16, SYNJ1, SYNJ2, TRIP10, VPS51, VPS52, VPS53, VPS54, VTI1A, WASL.
- VAMP3 is functionally linked, without direction, to [same complex] IGF2R, M6PR, PLIN3, RAB9A, RABEPK.
- VAMP3 is functionally linked, without direction, to [shared input] B2M, HLA-A, HLA-B, HLA-C, HLA-E, HLA-F, HLA-G, HLA-H, PDIA3.